Curated chemical-gene interactions, Comparative Toxicogenomics Database
Organism: Homo sapiens

Interactions in context:
- the compound inhibits the reaction [ABCB1 protein results in increased transport of quinidinium] (PMID 23104431)

Compound: Cymarine (MeSH D003529)
